RHEA:74935: (R)-3-[(carboxymethyl)amino]fatty acid dioxygenase/decarboxylase

Enzyme classification: EC 1.14.11.78, (R)-3-[(carboxymethyl)amino]fatty acid dioxygenase/decarboxylase
Equation: (3R)-3-[(carboxymethyl)amino]butanoate + 2 2-oxoglutarate + 2 O2 = (3R)-3-isocyanylbutanoate + 2 succinate + 3 CO2 + 2 H2O
Left side:
- (3R)-3-[(carboxymethyl)amino]butanoate [(3R)-3-[(carboxylmethyl)amino]butanoic acid zwitterion(1−)]: CHEBI:193081; formula C6H10NO4, charge -1; SMILES C[C@H](CC(=O)[O-])[NH2+]CC(=O)[O-]
- 2 x 2-oxoglutarate [2-oxoglutarate(2−)]: CHEBI:16810; formula C5H4O5, charge -2; SMILES O=C([O-])CCC(=O)C(=O)[O-]
- 2 x O2 [dioxygen]: CHEBI:15379; formula O2, charge 0; SMILES O=O
Right side:
- (3R)-3-isocyanylbutanoate: CHEBI:193085; formula C5H6NO2, charge -1; SMILES [C-]#[N+][C@H](C)CC(=O)[O-]
- 2 x succinate [succinate(2−)]: CHEBI:30031; formula C4H4O4, charge -2; SMILES O=C([O-])CCC(=O)[O-]
- 2 x H2O [water]: CHEBI:15377; formula H2O, charge 0; SMILES O
- 3 x CO2 [carbon dioxide]: CHEBI:16526; formula CO2, charge 0; SMILES O=C=O
Reaction SMILES (left to right): C[C@H](CC(=O)[O-])[NH2+]CC(=O)[O-].O=C([O-])CCC(=O)C(=O)[O-].O=C([O-])CCC(=O)C(=O)[O-].O=O.O=O>>[C-]#[N+][C@H](C)CC(=O)[O-].O=C([O-])CCC(=O)[O-].O=C([O-])CCC(=O)[O-].O=C=O.O=C=O.O=C=O.[H]O[H].[H]O[H]
Status: approved, chemically balanced.
Cross-references: MetaCyc RXN-22657
Comment: Multi-step reaction: RHEA:74947 and RHEA:74951
Specific form of: a (3R)-3-[(carboxymethyl)amino]fatty acid + 2 2-oxoglutarate + 2 O2 = a (3R)-3-isocyanyl-fatty acid + 2 succinate + 3 CO2 + 2 H2O (RHEA:74931)

Enzymes curated in Swiss-Prot (1 proteins, 1 organisms):
- Streptomyces coeruleorubidus: ScoE, (3R)-3-[(carboxymethyl)amino]fatty acid oxygenase/decarboxylase (A0A3B6UEU3; physiological direction left-to-right; experimental; PMID:29906336, PMID:32074393, PMID:33361191)

Literature: PMID:29906336, PMID:28634299, PMID:33361191
